# ITGAM+ITGB2
Organism: Homo sapiens
Identifier: complex of P05107_P11215

Regulation collected from pathway and interaction resources:
ICAM1 (Intercellular adhesion molecule 1) acts on ITGAM+ITGB2 [CellChatDB, HPMR; PMID 11073102, 11279101, 14507735, 16252253, 7642561, 9488691]
C3 (Complement C3) acts on ITGAM+ITGB2 [CellChatDB, CellPhoneDB, Cellinker, ICELLNET; PMID 16234578, 11073102, 4062888]
GP1BA (Platelet glycoprotein Ib alpha chain) acts on ITGAM+ITGB2 [CellChatDB, CellPhoneDB, ICELLNET; PMID 14530377, 19286885, 35922511]
ICAM2 (Intercellular adhesion molecule 2) acts on ITGAM+ITGB2 [CellChatDB, HPMR; PMID 10352278, 15023143, 9786897]
JAM3 (Junctional adhesion molecule C) acts on ITGAM+ITGB2 [CellChatDB, CellPhoneDB, ICELLNET; PMID 12208882, 16118203, 16093349]
CD40LG (CD40 ligand) acts on ITGAM+ITGB2 [CellChatDB, Cellinker, ICELLNET; PMID 28676852, 22461623]
THY1 (Thy-1 membrane glycoprotein) acts on ITGAM+ITGB2 [CellChatDB, CellPhoneDB, ICELLNET; PMID 15850796, 15004192]
DOK1 (Docking protein 1) inhibits ITGAM+ITGB2 [SIGNOR; PMID 19118207]
FCER2 (Low affinity immunoglobulin epsilon Fc receptor) acts on ITGAM+ITGB2 [CellChatDB, CellPhoneDB, ICELLNET; PMID 7621072]
FGA+FGB+FGG complex acts on ITGAM+ITGB2 [CellPhoneDB, ICELLNET; PMID 16601240]
HP (Haptoglobin) acts on ITGAM+ITGB2 [ICELLNET; PMID 8786317]
ITGB1BP1 (Integrin beta-1-binding protein 1) inhibits ITGAM+ITGB2 [SIGNOR; PMID 19118207]
TLN1 (Talin-1) activates ITGAM+ITGB2 [SIGNOR; PMID 19118207]
VCAM1 (Vascular cell adhesion protein 1) acts on ITGAM+ITGB2 [ICELLNET; PMID 6943205]

Intercellular roles and location: adhesion, cell adhesion, cell surface, cell surface ligand, extracellular, matrix adhesion, plasma membrane, plasma membrane transmembrane, receptor, transmembrane